ALOX12, arachidonate 12-lipoxygenase (Homo sapiens)
===================================================

Lipid-related gene in the LIPID MAPS Proteome Database (LMP002105). Gene ID 239. UniProt P18054.

Synonyms: 12-LOX; 12S-LOX; LOG12
Map Location: 17p13.1
EC Number: 1.13.11.31
Biophysicochemical Properties: Kinetic parameters: KM=8 uM for arachidonate (PubMed:1851637, at pH 7.0 and 37 degrees Celsius) {ECO
Catalytic Activity: (7E,9E,11Z,14Z)-(5S,6S)-5,6-epoxyicosa- 7,9,11,14-tetraenoate + H(2)O = (5S,14R,15S)-trihydroxy- (6E,8Z,10E,12E)-eicosatetraenoate.
Catalytic Activity: (7E,9E,11Z,14Z)-(5S,6S)-5,6-epoxyicosa- 7,9,11,14-tetraenoate + H(2)O = (5S,6R,15S)-trihydroxy- (7E,9E,11Z,13E)-eicosatetraenoate.
Catalytic Activity: Arachidonate + O(2) = (5Z,8Z,10E,14Z)-(12S)- 12-hydroperoxyicosa-5,8,10,14-tetraenoate.
Cofactor: Name=Fe cation; Xref=ChEBI
Disease: Colorectal cancer (CRC) [MIM
Disease: Esophageal cancer (ESCR) [MIM
Enzyme Regulation: Activated by EGF.
Function: Non-heme iron-containing dioxygenase that catalyzes the stereo-specific peroxidation of free and esterified polyunsaturated fatty acids generating a spectrum of bioactive lipid mediators. Mainly converts arachidonic acid to (12S)- hydroperoxyeicosatetraenoic acid/(12S)-HPETE but can also metabolize linoleic acid. Has a dual activity since it also converts leukotriene A4/LTA4 into both the bioactive lipoxin A4/LXA4 and lipoxin B4/LXB4. Through the production of specific bioactive lipids like (12S)-HPETE it regulates different biological processes including platelet activation. It also probably positively regulates angiogenesis through regulation of the expression of the vascular endothelial growth factor. Plays a role in apoptotic process, promoting the survival of vascular smooth muscle cells for instance. May also play a role in the control of cell migration and proliferation. {ECO
Induction: Down-regulated upon starvation, by UV-irradiation and 15-lipoxygenase metabolites. {ECO
Pathway: Lipid metabolism; hydroperoxy eicosatetraenoic acid biosynthesis.
Similarity: Belongs to the lipoxygenase family.
Similarity: Contains 1 PLAT domain. {ECO
Similarity: Contains 1 lipoxygenase domain. {ECO
Subcellular Location: Cytoplasm, cytosol. Membrane. Note=Membrane association is stimulated by EGF.
Tissue Specificity: Expressed in vascular smooth muscle cells.
KEGG pathways: Inflammatory mediator regulation of TRP channels; Serotonergic synapse
Reactome pathways: Synthesis of Lipoxins (LX)
GO function: arachidonate 12-lipoxygenase activity (IDA); hepoxilin A3 synthase activity (TAS); hepoxilin-epoxide hydrolase activity (ISS); iron ion binding (IEA); linoleate 13S-lipoxygenase activity (IDA); oxidoreductase activity, acting on single donors with incorporation of molecular oxygen, incorporation of two atoms of oxygen (TAS)
GO process: aging (IEA); arachidonic acid metabolic process (IDA); cellular component movement (IMP); cellular response to lipid (IEA); establishment of skin barrier (ISS); fatty acid oxidation (IMP); hepoxilin biosynthetic process (ISS); hepoxilin metabolic process (TAS); leukotriene A4 metabolic process (IDA); linoleic acid metabolic process (IDA); lipoxin A4 biosynthetic process (IDA); lipoxin B4 biosynthetic process (IDA); lipoxin metabolic process (TAS); lipoxygenase pathway (IDA); negative regulation of apoptotic process (IMP); negative regulation of muscle cell apoptotic process (IMP); negative regulation of platelet aggregation (ISS); positive regulation of angiogenesis (IMP); positive regulation of apoptotic process (IEA); positive regulation of cell adhesion (IMP); positive regulation of cell growth (IMP); positive regulation of cell migration (IMP); positive regulation of cell proliferation (IMP); positive regulation of cysteine-type endopeptidase activity involved in apoptotic process (IEA); positive regulation of endothelial cell differentiation (IEA); positive regulation of endothelial cell migration (IEA); positive regulation of gene expression (IEA); positive regulation of mitochondrial depolarization (IEA); positive regulation of smooth muscle cell proliferation (IEA); positive regulation of vasodilation (IEA); reactive oxygen species metabolic process (NAS); small molecule metabolic process (TAS); superoxide anion generation (NAS)
GO component: cytoplasm (IDA); cytosol (IDA); extracellular vesicular exosome (IDA); membrane (IDA); sarcolemma (IDA)
Domains: Lipase/lipooxygenase, PLAT/LH2; Lipoxygenase; Lipoxygenase, C-terminal; Lipoxygenase, conserved site; Lipoxygenase, iron binding site; Lipoxygenase, mammalian; PLAT/LH2 domain